Pathway: L-arginine degradation via AST pathway
Organism: Shewanella sp. (strain MR-4)

Class: Amino-acid degradation

Sub-pathway: L-glutamate and succinate from L-arginine
Step 5 of 5: Succinylglutamate desuccinylase, gene astE (Shewmr4_2029), UniProt Q0HIL5, EC 3.5.1.96
  N-succinyl-L-glutamate + H2O = L-glutamate + succinate [RHEA:15169]
  Cofactors: Zn(2+)
  Evidence for the pathway: by sequence model
